EC 4.3.1.32: 7,8-didemethyl-8-hydroxy-5-deazariboflavin synthase

Reaction catalysed:
- 5-amino-5-(4-hydroxybenzyl)-6-(D-ribitylimino)-5,6-dihydrouracil + S-adenosyl-L-methionine = 7,8-didemethyl-8-hydroxy-5-deazariboflavin + 5'-deoxyadenosine + L-methionine + NH4(+) + H(+)
Other names: F0-synthase; FO synthase
Comments:
- The enzyme produces the 7,8-didemethyl-8-hydroxy-5-deazariboflavin (F0) precursor of factor 420 (coenzyme F420), a metabolite found in methanogens and in various actinobacteria.
- F0 is also produced by some cyanobacteria and eukaryotes.
- The enzyme, which forms a complex with EC 2.5.1.147, is a radical SAM enzyme that uses the 5'-deoxyadenosyl radical to catalyze the condensation reaction.
- Formerly EC 2.5.1.77.
Class: Lyases (EC 4.-.-.-) > Carbon-nitrogen lyases (EC 4.3.-.-) > Ammonia-lyases (EC 4.3.1.-)
Rhea reactions: 5-amino-5-(4-hydroxybenzyl)-6-(D-ribitylimino)-5,6-dihydrouracil + S-adenosyl-L-methionine = 7,8-didemethyl-8-hydroxy-5-deazariboflavin + 5'-deoxyadenosine + L-methionine + NH4(+) + H(+) (RHEA:55204)
Cofactors recorded on its proteins: [4Fe-4S] cluster (38)
Pathways recorded on its proteins:
- Cofactor biosynthesis; coenzyme F0 biosynthesis (38)

Swiss-Prot proteins (38 in 38 organisms):
- Archaeoglobus fulgidus (strain ATCC 49558 / DSM 4304 / JCM 9628 / NBRC 100126 / VC-16): cofG (O29461)
- Gloeobacter violaceus (strain ATCC 29082 / PCC 7421): cofG (Q7NIT2)
- Haloarcula marismortui (strain ATCC 43049 / DSM 3752 / JCM 8966 / VKM B-1809) (Halobacterium marismortui): cofG (Q5UXN0)
- Halobacterium salinarum (strain ATCC 29341 / DSM 671 / R1): cofG (B0R6P8)
- Halobacterium salinarum (strain ATCC 700922 / JCM 11081 / NRC-1) (Halobacterium halobium): cofG (Q9HNU9)
- Methanobrevibacter smithii (strain ATCC 35061 / DSM 861 / OCM 144 / PS): cofG (A5UM12)
- Methanocaldococcus jannaschii (strain ATCC 43067 / DSM 2661 / JAL-1 / JCM 10045 / NBRC 100440) (Methanococcus jannaschii): cofG (Q57888)
- Methanococcoides burtonii (strain DSM 6242 / NBRC 107633 / OCM 468 / ACE-M): cofG (Q12WF6)
- Methanococcus aeolicus (strain ATCC BAA-1280 / DSM 17508 / OCM 812 / Nankai-3): cofG (A6UVH0)
- Methanococcus maripaludis (strain C5 / ATCC BAA-1333): cofG (A4FXR1)
- Methanococcus maripaludis (strain C6 / ATCC BAA-1332): cofG (A9AB67)
- Methanococcus maripaludis (strain C7 / ATCC BAA-1331): cofG (A6VFG8)
- Methanococcus maripaludis (strain DSM 14266 / JCM 13030 / NBRC 101832 / S2 / LL): cofG (Q6LYV9)
- Methanococcus vannielii (strain ATCC 35089 / DSM 1224 / JCM 13029 / OCM 148 / SB): cofG (A6UN87)
- Methanoculleus marisnigri (strain ATCC 35101 / DSM 1498 / JR1): cofG (A3CWL4)
- Methanopyrus kandleri (strain AV19 / DSM 6324 / JCM 9639 / NBRC 100938): cofG (Q8TWY3)
- Methanoregula boonei (strain DSM 21154 / JCM 14090 / 6A8): cofG (A7IAF4)
- Methanosarcina acetivorans (strain ATCC 35395 / DSM 2834 / JCM 12185 / C2A): cofG (Q8TQP9)
- Methanosarcina barkeri (strain Fusaro / DSM 804): cofG (Q466A4)
- Methanosarcina mazei (strain ATCC BAA-159 / DSM 3647 / Goe1 / Go1 / JCM 11833 / OCM 88) (Methanosarcina frisia): cofG (Q8PU55)
- Methanosphaerula palustris (strain ATCC BAA-1556 / DSM 19958 / E1-9c): cofG (B8GGS3)
- Methanothermobacter thermautotrophicus (strain ATCC 29096 / DSM 1053 / JCM 10044 / NBRC 100330 / Delta H) (Methanobacterium thermoautotrophicum): cofG (O27266)
- Methanothrix thermoacetophila (strain DSM 6194 / JCM 14653 / NBRC 101360 / PT) (Methanosaeta thermophila): cofG (A0B5P5)
- Mycobacterium bovis (strain ATCC BAA-935 / AF2122/97): fbiC (Q7U0G9)
- Mycobacterium leprae (strain TN): fbiC (Q9CBX6)
- Mycobacterium tuberculosis (strain ATCC 25618 / H37Rv): fbiC (P9WP77)
- Mycobacterium tuberculosis (strain CDC 1551 / Oshkosh): fbiC (P9WP76)
- Mycolicibacterium paratuberculosis (strain ATCC BAA-968 / K-10) (Mycobacterium paratuberculosis): fbiC (Q73WP9)
- Nocardia farcinica (strain IFM 10152): fbiC (Q5YQD7)
- Nostoc sp. (strain PCC 7120 / SAG 25.82 / UTEX 2576): cofG (Q8YR77)
- Streptomyces avermitilis (strain ATCC 31267 / DSM 46492 / JCM 5070 / NBRC 14893 / NCIMB 12804 / NRRL 8165 / MA-4680): fbiC (Q82GV2)
- Streptomyces coelicolor (strain ATCC BAA-471 / A3(2) / M145): fbiC (Q9KZZ7)
- Synechococcus elongatus (strain ATCC 33912 / PCC 7942 / FACHB-805) (Anacystis nidulans R2): cofG (Q31PU7)
- Synechococcus sp. (strain ATCC 27144 / PCC 6301 / SAUG 1402/1) (Anacystis nidulans): cofG (Q5N4D1)
- Synechocystis sp. (strain ATCC 27184 / PCC 6803 / Kazusa): cofG (P73191)
- Thermosynechococcus vestitus (strain NIES-2133 / IAM M-273 / BP-1): cofG (Q8DIR6)
- Trichodesmium erythraeum (strain IMS101): cofG (Q11A09)
- Trichormus variabilis (strain ATCC 29413 / PCC 7937) (Anabaena variabilis): cofG (Q3MCR5)
